# fructose-bisphosphate aldolase (cytosolic) (fructose-bisphosphate aldolase 4, FBA4, UniProt F4KGQ0)

Organism: Arabidopsis thaliana
EC: 4.1.2.13

## Reactions catalysed
Fructose 1,6-bisphosphate <=> D-Glyceraldehyde 3-phosphate + Dihydroxyacetone phosphate
Fructose 1-phosphate <=> Glyceraldehyde + Dihydroxyacetone phosphate

## Function
Fructose-bisphosphate aldolase catalyzes two reversible reactions: the conversion of beta-D-fructose 1,6-bisphosphate into D-glyceraldehyde 3-phosphate and the conversion of D-fructose 1-phosphate into glycerone phosphate and D-glyceraldehyde. In Arabidopsis thaliana there exists two isozymes of this enzyme: one found in the cytosol (encoded by genes FBA4, FBA5, FBA6, FBA7, FBA8) and one found in the chloroplast (encoded by genes FBA1, FBA2, FBA3).